Methoxychlor (part 1 of 2)
Rattus norvegicus, Comparative Toxicogenomics Database, MeSH D008731

Methoxychlor affects the methylation of gene:
- 4930596D02Rikl2, 6430548M08Rikl, A4galt, Abca17, Abca4, Abca6, Abcb7, Abcc12, Abcc4, Abcg1, Abhd2, Abi3bp, Ablim1, Ablim2, Ablim3, Abr, Abtb3, Acaa2, Acaca, Acacb, Acap2, Acer3, Acot11, Acox2, Acoxl, Acp3, Acsbg1, Actn1, Actn4, Actrt2, Adam10, Adam12, Adam23, Adam4, Adam9, Adamts12, Adamts14, Adamts18, Adamts3, Adamtsl1, Adap1, Adck1, Adcy1, Adcy2, Adcy9, Adgb, Adgra1, Adgra3, Adgrb2, Adgrd1, Adgrf3, Adgrl4, Adgrv1, Adnp, Adora2a, Adora2b, Adsl, Adss2, Afap1, Afap1l1, Aff3, Afg1l, Agap1, Agbl1, Agbl2, Aggf1, Agpat3, Agpat5, Ahdc1, Aig1, Ajap1, Ak4, Ak7, Akap1, Akap13, Akap6, Akap8l, Akirin1, Akt2, Alcam, Aldh1a2, Alg14, Alk, Alox5ap, Alx4, Ambra1, Amfr, Amotl1, Ampd3, Anapc5, Ank3, Ankdd1b, Ankh, Ankrd11, Ankrd12, Ankrd26, Ankrd29, Ankrd33b, Ankrd6, Ankrd66, Anks1a, Anks1b, Ano1, Ano2, Antxr1, Antxr2, Anxa4, Aoc1, Aopep, Ap1m1, Ap3b1, Ap5m1, Apba2, Apbb1ip, Apc, Apcdd1, Apcdd1l, App, Appl2, Arb2a, Areg, Arfgap3, Arhgap10, Arhgap15, Arhgap18, Arhgap21, Arhgap27, Arhgap28, Arhgap31, Arhgef10, Arhgef3, Arhgef33, Arhgef7, Arid1b, Arid2, Arid3b, Arid5a, Arih1, Armc12, Armc2, Armh4, Arnt2, Arpc1a, Asah1, Ascc2, Ash1l, Asic2, Asph, Asprv1, Atf6 (PMID 35440735)
- Atg10, Atg5, Atl1, Atoh8, Atp10b, Atp11a, Atp11b, Atp11c, Atp1a3, Atp1b1, Atp2b2, Atp2b4, Atp6v0a1, Atp6v0a4, Atp8a1, Atp8a2, Atp8b4, Atp9a, Atp9b, Atrnl1, Atxn1, Atxn7l1, Avl9, Axin2, Azin2, B3gat1, B4galt1, B4galt5, Bace2, Bach2, Bahcc1, Baz2b, Bbs9, Bbx, Bcas1, Bcl11a, Bcl2, Bcl2l11, Bcl2l14, Bcl7c, Bcl9, Bclaf1, Bcr, Bdh1, Bend3, Bend4, Bfsp1, Bicc1, Bicd2, Bicdl1, Bin1, Blmh, Bmp2k, Bmp5, Bmp7, Bms1, Boc, Bpifb1, Bpifc, Brd3, Brf1, Brinp2, Brinp3, Bsn, Btbd16, Btbd9, Btnl6-ps1, Btnl8, Btrc, C1h10orf88, C1h11orf24, C1qtnf3, C20h6orf89, C5, C5ar2, C8a, C9h6orf132, Cabin1, Cachd1, Cacna1a, Cacna1b, Cacna1c, Cacna1d, Cacna1e, Cacna1h, Cacna1s, Cacng2, Cacng4, Cadm1, Cadps2, Cald1, Camk1d, Camk2d, Camkk1, Camkk2, Camkmt, Camsap2, Camsap3, Camta1, Cap2, Capn2, Capzb, Ca10, Ca6, Catsperd, Cbfa2t3, Ccdc102a, Ccdc12, Ccdc158, Ccdc179, Ccdc18, Ccdc182, Ccdc187, Ccdc196, Ccdc60, Ccdc73, Ccdc7b, Ccdc85a, Ccdc88c, Ccdc91, Ccl5, Ccna1, Ccnj, Ccnjl, Ccny, Ccser1, Cd40, Cd74, Cd86, Cd9, Cdc123, Cdc14b, Cdc25a, Cdc42bpb, Cdca7l, Cdh1, Cdh10, Cdh13, Cdh18, Cdh2, Cdh22, Cdh23, Cdh26, Cdk14, Cdk19, Cdk6, Cdkal1, Cdkn1c, Cdon, Cdrt4 (PMID 35440735)
- Cds1, Cds2, Cdyl, Cdyl2, Cebpa, Celf4, Celf6, Celsr1, Cenpe, Cep112, Cep120, Cep135, Cep170b, Cep350, Cep78, Cep85, Cep85l, Cerk, Cfap221, Cfap251, Cfap43, Cfap52, Cfap54, Cfap57, Cfap58, Cfap77, Cfap97, Chchd5, Chchd6, Chd6, Chmp4c, Chn1, Chst1, Chst11, Chst8, Cic, Ciita, Cimip4, Cip2a, Cit, Cldn10, Clec16a, Clec4b2, Clic6, Clip4, Clmp, Clstn2, Clvs1, Clybl, Cmas, Cmip, Cmya5, Cnbd1, Cngb1, Cngb3, Cnih1, Cnot4, Cnpy1, Cnr1, Cntfr, Cntn1, Cntn4, Cntnap2, Cntnap5c, Cog7, Col13a1, Col14a1, Col19a1, Col24a1, Col25a1, Col28a1, Col4a1, Col6a4, Col8a1, Commd10, Cops2, Cops7a, Coq2, Coq8b, Cox10, Cpa6, Cpne4, Cpne5, Cpne7, Cpq, Cps1, Cpsf2, Cpsf6, Cpt1a, Cpz, Cracd, Cracdl, Crcp, Creb3l2, Crim1, Crispld2, Crocc, Crtac1, Cryl1, Cryzl1, Csmd2, Csmd3, Cspp1, Ctnna2, Ctnna3, Ctnnbl1, Ctnnd2, Ctrb1, Cttnbp2, Cul4a, Cux1, Cux2, Cwf19l2, Cx3cl1, Cxadr, Cxxc5, Cyp20a1, Cyp2c7, Cyp39a1, Cyth3, Dab2ip, Dagla, Dapk2, Dcaf4, Dclk3, Ddo, Ddr2, Ddx4, Ddx6, Dennd2c, Depdc5, Deptor, Dera, Deup1, Dgat2, Dgkg, Dgkh, Dgki, Dguok, Dhcr24, Dhrs2l1, Dhx29, Dhx34, Dhx57, Diaph1, Diaph2, Diaph3, Dio1, Dip2b, Dipk1c (PMID 35440735)
- Dis3l2, Disp1, Disp3, Dixdc1, Dkc1, Dleu7, Dlg2, Dlgap1, Dlgap2, Dlgap3, Dmbx1, Dmd, Dnah1, Dnah17, Dnah5, Dnah6, Dnah7, Dnah8, Dnah9, Dnai2, Dnaja2, Dnajb5, Dnajc12, Dnajc21, Dner, Dnm1, Dnm3, Dnmt3a, Dock1, Dock10, Dock2, Dock4, Dock5, Dock6, Dock9, Dok6, Dok7, Dop1a, Dpp10, Dpp6, Dppa5al1, Dpy19l1, Dpyd, Dram1, Drc1, Dsc3, Dscam, Dscaml1, Dst, Sult2a2, Dtnb, Dtx1, Dusp23, Dusp5, Dym, Dysf, E2f3, E2f7, E2f8, Ebf4, Ece1, Echdc2, Eeig1, Eeig2, Eepd1, Efcab11, Efcab8, Efna5, Efr3b, Egfem1, Ehbp1, Ehf, Ehmt1, Eif2ak4, Eif3a, Eif4a2, Eif4g3, Elf4, Elk3, Kcnh8, Eln, Elovl5, Emid1, Eml6, Enah, Endov, Eno1-ps20, Enpp3, Entrep1, Entrep2, Ep400, Epas1, Epb41l2, Epb41l3, Epb41l4b, Epg5, Epha2, Epha6, Epha7, Ephb1, Ephb2, Ephb3, Eps15, Eps15l1, Epsti1, Erbb4, Erc1, Erc2, Ercc3, Ercc6, Ercc8, Erg, Erich2, Erlin2, Espnl, Esr1, Esr2, Esrp1, Esrrb, Esrrg, Etl4, Etv6, Evi5, Evpl, Exoc4, Exoc6, Exog, Eya2, Eya4, Fam110b, Fam114a2, Fam120c, Fam135b, Fam149b1, Fam151b, Fam171a1, Fam180a, Fam184a, Fam184b, Fam20a, Fam227b, Fam3d, Fam98a, Fam98b, Fan1, Fanci, Farp1, Fbln2, Fbrsl1, Fbxl14, Fbxl17, Fbxl7 (PMID 35440735)
- Fbxo10, Fbxo25, Fbxo3, Fbxo32, Fbxo34, Fbxo38, Fbxo42, Fbxw8, Fcamr, Fcgbp, Fcnb, Fdx1, Fech, Fermt2, Fgd2, Fgd3, Fgd5, Fgd6, Fgf12, Fgfr1, Fgfr2, Fhad1, Fhdc1, Fhip1a, Fhit, Fibcd1, Fignl2, Fip1l1, Fli1, Flnb, Fmnl2, Fmnl3, Fmod, Fn1, Fnbp1, Fndc3b, Fndc5, Folh1, Foxp1, Foxp4, Fpgt, Fras1, Frem2, Frmd8, Frmpd2, Fry, Frzb, Fshr, Fstl5, Fto, Fubp1, Fus, Fut8, Fyn, Fzd4, Gabbr2, Gadl1, Galk2, Galnt10, Galnt12, Galnt2, Galnt3, Galntl6, Gan, Garnl3, Gas7, Drc4, Gask1a, Gatad2a, Gatad2b, Gbp1, Gcn1, Gdap2, Gdpd5, Gfra1, Gga2, Ggta1, Gipc2, Gli2, Glis1, Glul, Gmds, Gmeb1, Gnao1, Gngt1, Golga7b, Golim4, Golm2, Gorab, Gpam, Gpatch2, Gpatch2l, Gpc5, Gpi, Gpr107, Gpr132, Gpr158, Gpr161, Gpr39, Gprin2, Gpsm1, Gramd1b, Grap2, Grid1, Grid2, Grik3, Grik4, Grik5, Grk1, Grk3, Grm3, Grm8, Grtp1, Gse1, Gtf2a1l, Gucy1b2, Gucy2c, Gzmb, Gzmk, H6pd, Hace1, Hbs1l, Hcn4, Hcrtr1, Hdac1-ps15, Hdac4, Hdc, Hdhd2, Hecw2, Heg1, Helq, Herc3, Hgd, Hhipl1, Hip1, Hivep2, Hivep3, Hk1, Hmcn1, Hmcn2, Hmga1, Hmgb1-ps19, Hnf1b, Hook1, Hpcal1, Hps1, Hps5, Hpse2, Hrct1, Hs3st4 (PMID 35440735)
- Hsd17b4, Hsf2bp, Hspa12a, Hspg2, Htr3b, Htra1, Hunk, Iars1, Ift27, Ift43, Igf1r, Igfbp4, Igfn1, Igsf21, Igsf3, Ikbkb, Ikzf1, Il12b, Il18rap, Il1r1, Il20rb, Il22ra1, Impg1, Ing2, Inpp4a, Inpp4b, Inpp5f, Ins1, Invs, Ipo11, Ipp, Iqank1, Iqgap2, Iqsec1, Iqsec3, Irag2, Irak1bp1, Irf2, Isoc1, Ist1, Isx, Itgb2, Itgbl1, Itih2, Itpk1, Itpr1, Itpr2, Itpr3, Itsn1, Jade2, Jag2, Jakmip1, Jakmip2, Jarid2, Kalrn, Kat6b, Katnal2, Kazn, Kcna6, Kcnab2, Kcnb2, Kcnd2, Kcnd3, Kcng2, Kcnh1, Kcnh2, Kcnip1, Kcnj15, Kcnj3, Kcnj4, Kcnk10, Kcnk12, Kcnk3, Kcnk5, Kcnma1, Kcnn3, Kcnq2, Kcnt2, Kctd15, Kdm2b, Kdm4a, Kiaa1549, Kiaa1671, Kiaa1755, Kiaa2012, Kidins220, Kif13a, Kif18b, Kif26a, Kif26b, Kif3b, Kif5a, Kif5c, Kif6, Kirrel1, Kirrel3, Kit, Klf17, Klf2, Klhl1, Klhl26, Klhl29, Klrd1, Kmt2d, Kng1, Krabd3, Krt42, Krt78, Krt80, Ksr2, Kyat1, Kyat3, Lama3, Lamb1, Lamc3, Lancl1, Laptm4b, Large1, Lats2, Lclat1, Lcorl, Ldb1, Ldb3, Ldc1, Ldlrad3, Ldlrad4, Ldlrap1, Lef1, Lgr6, Lhcgr, Lhfpl2, Lhfpl4, Lhx8, Limch1, Limk1, Lin54, Lingo1, Lingo2, Lipc, Lmbr1, Lmo7, Lmod1, Lnc215, Lnx1, Lnx2, Lonp2, Lpar1, Lpgat1, Lpp, Lrch3 (PMID 35440735)
- Lrfn2, Lrif1, Lrp1, Lrp1b, Lrp6, Lrp8, Lrrc1, Lrrc4c, Lrrc66, Lrrc69, Lrrc8d, Lrrd1, Lrrfip1, Lrrk2, Lrrn2, Lrrtm4, Lsm4, Ltbp1, Ltbp2, Ly6al, Ly6h, Ly75, Lypd6, Lypd8, M1ap, Macrod2, Macroh2a1, Mad1l1, Maff, Mageb18, Magi1, Magi2, Maml2, Man1a2, Man1c1, Manbal, Manea, Mansc1, Map2, Map3k2, Map3k21, Map3k9, Map6, Map7d1, Mapk10, Mapk4, Mapkap1, Mapre2, Mark4, Mast4, Mb21d2, Mbnl2, Mboat2, Mcf2l, Mcm3ap, Mcm6, Mcph1, Mcpt4, Mdfic, Mdga1, Me1, Me3, Meak7, Med12l, Med13l, Megf11, Megf8, Meis1, Melk, Mettl8, Mgat4a, Mgat5b, Mgll, Mgmt, Mical2, Mical3, Micos10, Micu1, Micu2, Micu3, Mindy4, Mitf, Mmadhc, Mmd, Mmp15, Mmp20, Mmp24, Mmp8, Mn1, Morc2, Mov10l1, Mphosph9, Mpped1, Mprip, Mras, Mrpl17, Mrps27, Mrps6, Mrtfa, Msh3, Msh6, Msi2, Msra, Msrb2, Mta1, Mta3, Mtch2, Mterf1, Mthfs, Mtmr12, Mtmr3, Mtmr7, Mtnr1a, Mtor, Mtrex, Mtss1, Muc17, Muc5ac, Muc5b, Mug2, Mvb12b, Myh10, Myh3, Mylk, Myo15a, Myo16, Myo18b, Myo3b, Myo5b, Myo6, Myo7a, Myrip, Naca, Nacc2, Nadsyn1, Nalf1, Napsa, Nav1, Nav2, Nbea, Ncald, Ncam1, Ncam2, Ncapg2, Nckap5, Ncoa1, Ncoa2, Ncoa5, Ncor2, Ncr2 (PMID 35440735)
- Ndfip1, Ndrg4, Ndufa12, Ndufs4, Necab1, Nectin1, Nectin2, Nedd4l, Nek10, Nek7, Nell1, Neurl1, Neurog2, Nf1, Nf2, Nfasc, Nfat5, Nfatc1, Nfatc2, Nfia, Nfib, Nfix, Nfkbia, Nfx1, Nfya, Nhsl1, Niban1, Niban2, Nipal2, Nkain4, Nkd2, Nlgn1, Nme2-ps8, Nme9, Nmnat3, Nol6, Nos1, Notch1, Notch2, Npepl1, Nphp4, Nppc, Nptxr, Npy4r, Nrep, Nrg1, Nrg4, Nrn1, Nrxn1, Nrxn2, Nsf, Nsg2, Nt5dc3, Ntm, Ntn1, Ntn4, Ntrk2, Nuak2, Nubpl, Numa1, Nup107, Nup133, Nup210, Nup210l, Nup214, Nxn, Oacyl, Obscn, Odad2, Odad4, Olfm3, Olfml2b, Olr1024, Olr1756-ps, Olr1758-ps, Olr1827-ps, Olr1828-ps, Olr1877, Olr815-ps, Oma1, Opa1, Opcml, Oplah, Oprm1, Optc, Optn, Or11h23-ps1, Or4a77d, Or51b17, Or52a5, Or5ac25, Or5ak28-ps1, Or5b130-ps1, Or5c1, Or5p58, Or6ad1-ps1, Or6b13, Or6c246-ps1, Or7a38, Or7g31, Or9a2, Orc5, Os9, Osbpl10, Osbpl1a, Osbpl2, Osbpl3, Osbpl8, Osbpl9, Ostc, Otof, Otogl, Otud3, Otud7a, Oxct1, Oxr1, P2rx7, Pabpc1l, Pabpc4, Pacrg, Pacs2, Padi2, Padi4, Pak4, Pald1, Paqr5, Pard3b, Parp11, Parp6, Parp8, Parva, Pasd1, Patj, Pax2, Pax5, Pbx1, Pcbp3, Pccb, Pcdh15, Pcnt, Pcolce2, Pcsk1, Pcsk6, Pcyox1, Pde11a, Pde1a, Pde3a, Pde4d, Pde4dip, Pde6a (PMID 35440735)
- Pde7a, Pde7b, Pde9a, Pdgfrb, Pdia5, Pdlim4, Pdlim7, Pdyn, Pdzd2, Pdzd4-ps3, Pdzph1, Pdzrn3, Peak1, Pecam1, Pepd, Per2, Pex14, Pgd, Pglyrp3, Pgm1, Pgm5, Pgr, Pgrmc2, Pgs1, Phactr1, Phc2, Phf2, Phf20, Phf21b, Phf24, Phka2, Phlpp1, Pi4k2b, Pi4ka, Pibf1, Piezo1, Pigk, Pign, Pigt, Pigu, Pik3c2a, Pik3c2b, Pik3c2g, Pik3r1, Pitpnc1, Pitpnm2, Pkm, Pkp4, Pla2g6, Plagl1, Plaur, Plcb4, Plce1, Plcg2, Plch2, Plcz1, Pld5, Plec, Plekha5, Plekhg5, Plekhm2, Plpp1, Plppr4, Pls1, Plxdc1, Plxna1, Plxnc1, Plxnd1, Pml, Pms1, Poc1b, Podxl, Polq, Poteml1, Pou2f2, Pou2f3, Ppfia2, Ppfia4, Ppfibp1, Ppil1, Ppl, Ppm1f, Ppp1cc, Ppp1r12b, Ppp1r16b, Ppp1r7, Ppp1r9a, Ppp2r2b, Ppp2r2c, Ppp2r5c, Ppp2r5e, Ppp3ca, Prag1, Prep, Prex1, Prickle1, Prickle2, Prkag2, Prkar1b, Prkca, Prkcb, Prkce, Prkch, Prkcz, Prkd1, Prkd2, Prkn, Prkra, Prmt8, Procr, Prom1, Prr12, Prr5, Prr5l, Prrc1, Prss40, Prss56, Psd3, Psen2, Psmf1, Ptch1, Pten, Ptgis, Ptgs1, Pth1r, Pthlh, Ptk2b, Ptpn11, Ptpn13, Ptprf, Ptprg, Ptprj, Ptprk, Ptprm, Ptprn2, Ptprs, Ptprt, Pttg1ip, Pvr, Pwp1, Pxylp1, Rab11fip4, Rab30, Rab31, Rab3ip, Rab43, Rab4a, Rab6b, Rab7a, Rabgap1l (PMID 35440735)
- Rad51b, Raet1e, Rai1, Ralgapa1, Ralgapa2, Ralgps2, Ramp3, Rap1gap2, Rapgef2, Rapgef4, Rara, Rarg, Rasd2, Rasgef1b, Rasgef1c, Rasgrp1, Rassf3, Rb1, Rbbp8, Rbck1, Rbfox1, Rbfox2, Rbfox3, Rbm20, Rbm47, Rbpms, Rcsd1, Rdh7, Rec114, Reep1, Reln, Relt, Rere, Rftn1, Rfx8, RGD1559545, Rgma, Rgmb, Rgs6, Rgs7, Rhbdd1, Rhbdl3, Rheb, Rhoj, Rhoq, Rims3, Rit2, Rmnd5a, Rnf152, Rnf157, Rnf220, Rnf43, Rnf8, Robo1, Robo2, Ror2, Rora, Rph3a, Rph3al, Rpl31-ps7, Rps19l1, Rps6ka2, Rps6ka5, Rps6kc1, Rptor, Rreb1, Rrn3, Rrp15, Rtkn2, Rtn4r, Rubcn, Runx2, Rxra, Ryr1, S1pr1, Samd4a, Samd8, Samm50, Sap130, Sap30bp, Sar1b, Satb2, Sbk1, Scamp5, Scarb2, Scfd2, Scml4, Scn10a, Scn11a, Scn5a, Scn8a, Scnn1g, Scp2, Scp2-ps1, Scube1, Sdad1, Sdc3, Sdccag8, Sdk1, Sdk2, Sdr42e1, Sec11c, Sec16b, Secisbp2l, Sel1l, Sema3c, Sema4f, Sema5b, Sema6d, Sema7a, Sergef, Serinc5, Serpinb9b, Sertm1, Sestd1, Sfrp1, Sfxn5, Sgcg, Sgcz, Sgk1, Sgsm1, Sgsm2, Sgta, Sh3bgr, Sh3bgrl2, Sh3bp2, Sh3bp4, Sh3d19, Sh3gl3, Sh3pxd2a, Sh3pxd2b, Sh3rf2, Sh3rf3, Sh3tc2, Shank1, Shank2, Shank3, Shb, Shc4, Shisa6, Shisa9, Shisal1, Shroom3, Shtn1, Sik3, Sil1, Sipa1l3, Sirpa, Sirpb3, Sirt5 (PMID 35440735)
- Skap1, Skap2, Ski, Skor2, Slc10a7, Slc11a2, Slc13a5, Slc14a2, Slc15a2, Slc16a1, Slc16a10, Slc16a4, Slc16a9, Slc17a5, Slc17a8, Slc17a9, Slc18a2, Slc1a4, Slc20a2, Slc22a23, Slc22a25, Slc22a5, Slc23a4, Slc24a2, Slc25a21, Slc25a24, Slc26a8, Slc29a1, Slc2a12, Slc2a13, Slc2a7, Slc2a9, Slc30a1, Slc35f1, Slc36a4, Slc37a2, Slc38a1, Slc38a9, Slc39a10, Slc39a11, Slc41a3, Slc44a1, Slc44a2, Slc44a5, Slc45a4, Slc47a1, Slc4a8, Slc66a2, Slc6a1, Slc6a11, Slc6a12, Slc7a7, Slc9a8, Slc9b1, Slco2a1, Slco3a1, Slfn3, Slit3, Sltm, Slx9, Smad3, Smad5, Smad6, Smad7, Smarca4, Smarcd3, Smoc1, Smoc2, Smtn, Smurf1, Smyd2, Snai1, Snap25, Snph, Sntb1, Snx18, Snx19, Snx29, Snx30, Sobp, Son, Sorcs2, Sorcs3, Sorl1, Sort1, Sos2, Sox5, Sox6, Spag17, Spata1, Spata13, Spata17, Spata31f1, Spats2l, Spg11, Spg7, Spock1, Spon1, Sppl3, Spr, Spsb1, Spsb4, Sptb, Sptbn1, Sptlc2, Sptssb, Src, Srcin1, Srd5a2, Srgap1, Srgap2, Srpk2, Srrm1, Srrm3, Srsf9, Ss18, Ssbp2, Ssh1, Ssh2, Sspo, Sstr5, LOC134484260, St6gal2, St6galnac3, St6galnac5, St8sia1, St8sia6, Stard10, Stard13, Stau2, Steap1, Steap2, Stimate, Stk10, Stk24, Stk32b, Stk4, Ston1, Stox1, Stox2, Stra8, Strbp, Strn, Stt3b, Stx6, Stx7, Stxbp5l, Suclg1, Suds3, Sugct (PMID 35440735)
- Sugp1, Sult1c2a, Susd4, Sv2c, Svep1, Syn3, Syne2, Synpo, Syt11, Syt7, Sytl3, Tab1, Tacc2, Taf1a, Tafa2, Tafa4, Tafa5, Tal1, Tamm41, Tanc1, Tango6, Taok3, Tbc1d1, Tbc1d22a, Tbc1d22b, Tbc1d7, Tbc1d9b, Tbce, Tbck, Tbxas1, Tcf25, Tcf4, Tcf7, Tcp11l2, Tdrd3, Tdrp, Tead1, Tecrl, Tecta, Tek, Tenm2, Tenm3, Tenm4, Tent5c, Tert, Tesk2, Tet3, Tex14, Tex2, Tgfbr2, Tgfbrap1, Tgm2, Thap4, Thsd4, Thsd7a, Thsd7b, Tiprl, Tjp1, Tle4, Tln2, Tlr3, Tmeff1, Tmeff2, Tmem106b, Tmem117, Tmem128, Tmem132b, Tmem132d, Tmem132e, Tmem177, Tmem178a, Tmem184b, Tmem201, Tmem232, Tmem270, Tmem273, Tmem38b, Tmem51, Tmem65, Tmem67, Tmem68, Tmem8b, Tmem9, Tmod3, Tmtc2, Tmx3, Tnfaip6, Tnfaip8, Tnfsf10, Tnik, Tnip1, Tnk2, Tnks, Tnni3k, Tnnt2, Tnrc18, Tnrc6b, Tnrc6c, Tns1, Tns3, Tox2, Tp73, Tpcn1, Tpcn2, Tph1, Tph2, Tppp, Tpst1, Tpst2, Tpx2, Trabd2b, Traf3, Trak1, Tram2, Trappc9, Trdmt1, Trerf1, Trim72, Trio, Trmt10a, Trnak-cuu, Trpc3, Trpc6, Trpc7, Trpm1, Trpm3, Trub1, Tshz3, Tsku, Tspan14, Tspan15, Tspan17, Tspan18, Tspan5, Tspan9, Tspoap1, Ttbk1, Ttc1, Ttc21a, Ttc28, Ttc39a, Ttc39c, Ttc6, Ttc7a, Ttc7b, Ttf1, Ttk, Ttll11, Ttll5, Tub (PMID 35440735)
- Tubgcp3, Tvp23b, Twsg1, Txndc16, Txnrd3, Ubash3a, Ube3a, Ube3b, Ube4b, Ubiad1, Ubn1, Ubr4, Ubr5, Ubxn11, Uck2, Uckl1, Ugcg, Ulk4, Unc13c, Unc5a, Unc5b, Unc5d, Unc80, Upf2, Uqcc1, Uqcc1-ps1, Urb1, Usf3, Ush1c, Ush2a, Usp10, Usp13, Usp2, Usp36, Usp48, Usp6nl, Utp20, Utrn, Uvrag, Vash1, Vav1, Vav2, Vcl, Vgll3, Vgll4, Vit, Vnn3, Vom1r103, Vom1r43, Vom1r-ps31, Vom1r-ps8, Vom1r-ps90, Vom2r26, Vom2r40, Vom2r9, Vom2r-ps22, Vom2r-ps3, Vom2r-ps44, Vom2r-ps5, Vom2r-ps74, Vom2r-ps91, Vps13c, Vps26a, Vps36, Vps37c, Vps45, Vps50, Vps54, Vrk3, Vsig10, Vwa3b, Vwa8, Vwf, Wasf3, Wbp1l, Wdpcp, Wdr25, Wdr27, Wdr7, Wdr70, Wdr72, Wdr91, Wdtc1, Wfdc16, Whrn, Wipf2, Wnk2, Wnt2, Wnt9b, Wrn, Wscd2, Wtip, Wwc1, Wwc2, Wwox, Xirp1, Xkr6, Xpnpep1, Xylb, Ythdf3, Zbtb16, Zbtb20, Zbtb40, Zc3h13, Zc3h15, Zc3h7b, Zdhhc3, Zeb1, Zeb2, Zer1, Zfhx2, Zfhx3, Zfp148, Zfp182, Zfp185, Zfp263, Zfp280d, Zfp326, Zfp362, Zfp385b, Zfp385c, Zfp385d, Zfp395, Zfp423, Zfp458, Zfp469, Zfp516, Zfp521, Zfp532, Zfp536, Zfp592, Zfp605l1, Zfp609, Zfp618, Zfp64, Zfp710, Zfp804a, Zfp827, Zfp958, Zfyve28, Zhx1, Zhx2, Zmat4, Zmiz1, Zmynd12, Znf846 (PMID 35440735)

Methoxychlor results in increased methylation of gene:
- Adra1b, Adrb2, Akap5, Ap2m1, Asic3, Atp5f1b, Begain, Cacna1a, Cacnb2, Camkk2, Caskin1, Cav1, Cd24, Cdc42ep5, Cdk16, Chga, Ckap4, Clec11a, Cntnap1, Crhr1, Ctf1, Cyp26b1, Dapk1, Dbp, Dctn2, Dgkz, Dio3, Dlg3, Drd1, Dusp1, Dync1li1, Edn1, Eif4e, Esr1, Exoc4, Filip1, Foxo3, Fst, Gapdh, Gipc1, Gna12, Gphn, Grin1, Hap1, Hbegf, Hcn4, Hprt1, Hras, Hsp90aa1, Hspb6, Hspe1, Ifngr2, Igf1, Igf1r, Il24, Inppl1, Iqub, Irf2, Irs1, Itgam, Itsn1, Jup, Kcna2, Kcnma1, Kcnn2, Kif5a, Klc1, Klhl17, Ksr1, Lcn2, Lgals3, Lpar1, Lrrc8c, Mafk, Mag, Magi2, Mapk8ip1, Max, Mob4, Nck1, Ndn, Nr4a3, Ntrk2, Nucb2, Numbl, Ogt, Onecut1, Orm1, Pak3, Pask, Pde2a, Pdyn, Pfn2, Pik3r1, Ppard, Ppp1r9a, Prkar2a, Prkcb, Prlr, Psmd5, Ptpn6, Qki, Rab6a, Rbpjl, Ren, Rrad, Runx2, Sdc3, Set, Shank1, Shank3, Siah2, Slc1a6, Slc27a1, Slc4a1, Slc8a2, Smad2, Socs3, Srr, Sstr2, Sstr3, Stub1, Stx1b, Stxbp1, Syngap1, Syt2, Tgfbr1, Tgm2, Th, Trpc4, Tubb6, Wasf1 (PMID 23303685)
- Dbh, Egr2, Foxb2, Foxp4, Pappa, Plxdc2, Pou4f2, Rpl29, Zfp212 (PMID 19589859)

Methoxychlor results in increased expression of mRNA:
- Ace, Adcy4, Ak1, Ak2, Atp1b1, Atp2a3, Bad, Bdkrb2, Cma1, mt-Co1, Csrp3, Ctsb, Cyb5a, Cyp2e1, Cyp3a9, Cyp4f1, Cyp4f5, Dlc1, Dpp6, Ece1, Epha7, Fut1, Gabra5, Gclc, Gna12, Gnas, Gnrh1, Hpcal1, Il1r1, Il2, Il6r, Lhx5, Mal, Map2k5, Mapk10, Mmp10, Nras, Pdap1, Phb1, Phkg1, Pi4kb, Pla2g2c, Plau, Psma2, Psma3, Ptpn11, Ptprn2, Ptprv, Rab14, Rab15, Rab2a, Reg3a, Rps19, Rps3a, Sctr, Sdc3, Selp, Serpina1, Slc15a2, Sod1, Stx6, Stxbp1, Tgfbr2, Tyro3, Ywhaq (PMID 21782745)
- Cyp2b1, Cyp2b2, Cyp2c11, Cyp3a23-3a1 (PMID 14613717)
- Cyp11a1, Lhcgr, Scarb1 (PMID 27663972)
- Esr1, Kiss1, Slc17a6 (PMID 22016562)
- Chrm3, Igf1 (PMID 27103539)
- Gusb, Hsd17b1 (PMID 22285353)
- Cyp26b1 (PMID 23303685)
- Dnmt3b (PMID 19589859)
- Igf1r (PMID 16443925)
- Lif (PMID 24806340)
- Pgr (PMID 10774817)
- S100g (PMID 17077578)

Methoxychlor results in decreased expression of mRNA:
- Arf3, Arrb1, Asgr2, Atp1a2, Atp7b, Bin1, Cd8b, Csnk2b, Ddit3, Fosl1, Fyn, Gcgr, Grp, Id1, Igf1, Insrr, Kcnc2, Kcnj12, Mapk6, Mras, Plcg1, Prmt1, Psmb8, Ptpn2, Scn4a, Slc10a1, Slc13a2, Tacr3, Vipr1 (PMID 21782745)
- Arnt, Atp5f1b, Cdkn1a, Cebpa, Cyp1b1, Dnmt3a, Foxo3, Fst, Gnas, Hras, Hsd17b7, Igf1r, Igfbp5, Insr, Max, Pik3r1, Prkca, Prkcb, Runx2, Slc27a1, Smad2 (PMID 23303685)
- Ar, Esr1, Esr2, Fshr, Gusb, Hsd17b2, Hsd17b3, Lhcgr, Sts (PMID 22285353)
- Adipor1, Htr2c (PMID 27103539)
- Mapk1, Mapk3 (PMID 16443925)
- Dio1 (PMID 10871327)
- Pdgfb (PMID 24806340)
- Pgr (PMID 16183386)

Methoxychlor results in increased expression of protein:
- Casp3, Casp9, Cycs, Fas, Faslg (PMID 20227399)
- Angpt1, Kdr, Vegfa (PMID 15503810)
- Csn2, Igf1r (PMID 16443925)
- Cyp2b1, Cyp2b2 (PMID 7595932)
- Gnrh1, Prl (PMID 3097876)
- Amh (PMID 17170213)
- Ckb (PMID 7839363)
- Clu (PMID 19202561)
- Cyp11a1 (PMID 27663972)
- Cyp3a2 (PMID 12919727)
- Egfr (PMID 8888411)
- Fshb (PMID 11760811)
- Lhb (PMID 18848953)
- Odc1 (PMID 3965923)

Methoxychlor results in decreased expression of protein:
- Cyp11a1, Esr2, Lhcgr (PMID 18848953)
- Cyp19a1 (PMID 22285353)
- Cyp2c11 (PMID 12919727)
- Fshb (PMID 15329477)
- Gria2 (PMID 26961610)
- Lhb (PMID 11760811)
- Rela (PMID 20227399)
- Star (PMID 18401575)

Methoxychlor results in decreased activity of protein:
- Cat, Gsr (PMID 12062931)
- Cyp11a1 (PMID 16226009)
- Cyp2c11 (PMID 8114062)
- Dio1 (PMID 10871327)

Methoxychlor affects the expression of protein:
- Fshb, Prl, Tshb (PMID 2925022)

Methoxychlor metabolite results in decreased activity of protein:
- Cyp11a1 (PMID 16199348)
- Cyp19a1 (PMID 23326527)

Methoxychlor affects the expression of mRNA:
- Cyp19a1 (PMID 22120136)
- Gnrh1 (PMID 11394642)

Methoxychlor binds to protein:
- Ar (PMID 14565775)

Methoxychlor results in increased expression of protein modified form:
- Casp3 (PMID 20227399)

Methoxychlor metabolite affects the activity of protein:
- Cyp11a1 (PMID 15336722)

Methoxychlor metabolite results in decreased expression of mRNA:
- Cyp11a1 (PMID 10684797)

Methoxychlor results in increased methylation of promoter:
- Esr2 (PMID 19589859)

Methoxychlor metabolite results in increased activity of protein:
- Nr1i3 (PMID 11353743)

Methoxychlor results in increased activity of protein:
- Nr1i3 (PMID 11353743)

Methoxychlor results in increased secretion of protein:
- Prl (PMID 12761465)

Methoxychlor affects the localization of protein:
- Rela (PMID 20227399)

Interactions in context:
- [Genistein co-treated with Methoxychlor] results in increased expression of ACE mRNA (PMID 21782745)
- [Genistein co-treated with Methoxychlor] results in decreased expression of ACSL6 mRNA (PMID 21782745)
- [Genistein co-treated with Methoxychlor] results in increased expression of ADCY4 mRNA (PMID 21782745)
- [Genistein co-treated with Methoxychlor] results in decreased expression of ADRA2C mRNA (PMID 21782745)
- [Genistein co-treated with Methoxychlor] results in increased expression of AK1 mRNA (PMID 21782745)
- [Genistein co-treated with Methoxychlor] results in increased expression of AK2 mRNA (PMID 21782745)
- [Genistein co-treated with Methoxychlor] results in decreased expression of ALDOC mRNA (PMID 21782745)
- [Genistein co-treated with Methoxychlor] results in decreased expression of ALPL mRNA (PMID 21782745)
- [Genistein co-treated with Methoxychlor] results in decreased expression of AMPH mRNA (PMID 21782745)
- [Genistein co-treated with Methoxychlor] results in decreased expression of ANXA1 mRNA (PMID 21782745)
- Methoxychlor inhibits the reaction [Hydrocortisone results in increased expression of ARG1 mRNA] (PMID 26647222)
- [Genistein co-treated with Methoxychlor] results in decreased expression of ARR3 mRNA (PMID 21782745)
- [Genistein co-treated with Methoxychlor] results in decreased expression of ARRB1 mRNA (PMID 21782745)
- [Genistein co-treated with Methoxychlor] results in increased expression of ATP1B1 mRNA (PMID 21782745)
- [Genistein co-treated with Methoxychlor] results in decreased expression of ATP2A2 mRNA (PMID 21782745)
- [Genistein co-treated with Methoxychlor] results in increased expression of ATP2A3 mRNA (PMID 21782745)
- [Genistein co-treated with Methoxychlor] results in decreased expression of ATP4B mRNA (PMID 21782745)
- [Genistein co-treated with Methoxychlor] results in decreased expression of ATP5MC1 mRNA (PMID 21782745)
- [Genistein co-treated with Methoxychlor] results in decreased expression of ATP7B mRNA (PMID 21782745)
- [Genistein co-treated with Methoxychlor] results in decreased expression of AVPR1B mRNA (PMID 21782745)
- [Genistein co-treated with Methoxychlor] results in increased expression of BAD mRNA (PMID 21782745)
- [Genistein co-treated with Methoxychlor] results in increased expression of BDKRB2 mRNA (PMID 21782745)
- [Genistein co-treated with Methoxychlor] results in decreased expression of BIN1 mRNA (PMID 21782745)
- [Genistein co-treated with Methoxychlor] results in decreased expression of BMP2 mRNA (PMID 21782745)
- Vitamin E inhibits the reaction [Methoxychlor results in decreased activity of CAT protein] (PMID 11955947)
- [Genistein co-treated with Methoxychlor] results in decreased expression of CCND2 mRNA (PMID 21782745)
- [Genistein co-treated with Methoxychlor] results in decreased expression of CCNE1 mRNA (PMID 21782745)
- [Genistein co-treated with Methoxychlor] results in decreased expression of CD8B mRNA (PMID 21782745)
- [Genistein co-treated with Methoxychlor] results in decreased expression of CDC25B mRNA (PMID 21782745)
- [Genistein co-treated with Methoxychlor] results in decreased expression of CDK16 mRNA (PMID 21782745)
- [Genistein co-treated with Methoxychlor] results in decreased expression of CHRNA1 mRNA (PMID 21782745)
